Caption: (a) PtdIns 4-kinases and phosphatases of yeast and mammalian Golgi. In yeast, one PI4K, Pik1, localizes to trans cisternae of the Golgi apparatus. Membrane association of Pik1 requires a myristoylated protein, Frq1, which is constitutively bound to Pik1. There are two mammalian Golgi PI4Ks, PI4KIIα and PI4KIIIβ, and their distribution between Golgi cisternae has not yet been firmly established. Membrane association of PI4KIIα requires palmitoylation, but the basis of specific Golgi targeting is unknown. Targeting of PI4KIIIβ is mediated by binding to two myristoylated proteins, NCS1 (a Frq1 ortholog) and Arf1, which are reported to also associate with each other. Early Golgi cisternae are thought to be depleted of PtdIns4P, relative to late cisternae, by the Sac1 phosphoinositide phosphatase which traffics between the ER and early Golgi compartments. (b) Protein kinase D regulation of PI4KIIIβ and Golgi lipid homeostasis. Protein kinase D (PKD) is a master regulator of sphingolipid and sterol homeostasis through phosphorylation–dependent modulation of PI4KIIIβ, CERT, and OSBP1 activities. PKD is recruited to the Golgi by binding to diacylglycerol (DAG), which is produced during sphingomyelin synthesis and via other pathways (see text). PKD-mediated phosphorylation activates PI4KIIIβ, resulting in increased production of PtdIns4P on Golgi membranes, which should enhance recruitment of the PtdIns4P-binding proteins, CERT and OSBP1. CERT delivers ceramide to the Golgi from its site of synthesis in the endoplasmic reticulum to support sphingomyelin synthesis and OSBP1 is linked to sterol metabolism. Although DAG produced during SM synthesis favors recruitment of PKD and activation of PI4KIIIβ, phosphorylation of CERT and OSBP1 by PKD reduce their Golgi localization and inhibits SM synthesis. This regulatory loop balances flux through the SM synthetic pathway.
Paper: Coordination of Golgi functions by phosphatidylinositol 4-kinases. Todd R. Graham, et al. Trends Cell Biol. ;21(2):113-121. PMC3053015, F1
Pathway figure: Coordination of Golgi functions by phosphatidylinositol 4-kinases
